Text mining of the figure suggests these Mus musculus genes: Cdc42, Far1, Cia4

Caption: Schematic illustrating the pheromone-dependent MAPK pathway in budding yeast. The two branches of this pathway are responsible for generating cell polarity and tracking pheromone gradients and for arresting the cell division cycle and activating the expression of the mating program. The receptor is Ste2 or Ste3 for mating type a or α, respectively. Molecules and interactions of a similar type are color coded. Orange denotes receptors and G proteins, pink denotes kinases, and dark green denotes scaffold molecules. Black arrows denote phosphorylation, blue arrows denote synthesis, and red arrows denote translocation or recruitment. See text (section Physiological function of the yeast pheromone-induced pathway) for a more detailed description of protein interactions.
Paper: Spatial and temporal signal processing and decision making by MAPK pathways. Oguzhan Atay, et al. J Cell Biol. 2017 Feb;216(2):317-330. PMC5294789, Figure 1
Pathway figure: Schematic illustrating the pheromone-dependent MAPK pathway in budding yeast
